TrkA/B (neurotrophic tyrosine kinase receptor)
Signalling relations curated in SPIKE. Organism: Homo sapiens.

Family with members: NTRK2, NTRK1, NTRK3
Upstream: NGFs activates (+) TrkA/B by physical interaction [Sitek 2005, PMID 15654083]
Downstream: TrkA/B activates (+) GRB2 by phosphorylation [Tsuruda 2004, PMID 14988025]